Text mining of the figure suggests these Homo sapiens genes: PCLAF, FZD4, NMUR1, LPAR3, LGR6, MRGPRX3, MRGPRX4, GPR151, OXER1, GPRC6A, MRGPRX1, VN1R17P, GPR166P, GRM1, GRM2, GRM3, GRM4, GRM5, GRM6, GRM7, GRM8, CASR, GABBR1, GABBR2, GPR156, GPR158, GPR179, GPRC5A, GPRC5B, GPRC5C, GPRC5D, GNAQ, GNA11, GNA14, GNA15, HSPG2, PLCE1, PLCZ1, PLCB1, PLCB2, PLCB3, PLCB4, PLCD1, PLCD3, PLCD4, PLCG1, PLCG2, PRRT2, PRKCA, PRKCB, PRKCD, PRKCE, PRKCG, PRKCH, PRKCI, PRKCQ, PRKCZ, PRKD3, PLA2G1B, PLA2G2A, PLA2G6, PLA2G3, PLA2G5, PLA2G7, PLA2G10, PLA2G12A, PLA2G12B, PLA2G2C, PLA2G2D, PLA2G2E, PLA2G2F, PLA2G4A, PLA2G4C, PLA2G4D

Caption: Image modified by Kaine, A. Calcium and IP3 DAG activation pathway and associated clinical outcomes
Paper: Emerging Perspectives on Platelet-Activating Factor in Relation to Magnesium Levels at the Cellular, Tissue, and Systemic Levels in Disease States. Amanda Kaine, et al. Cells. 2026 Mar;15(5). PMC12985203, F3
Pathway figure: Image modified by Kaine, A
